aflatoxin B1-2,3-oxide
Macaca fascicularis, Comparative Toxicogenomics Database, MeSH C006426

Interactions in context:
- GSTM2 protein affects the metabolism of [aflatoxin B1-2,3-oxide co-treated with Glutathione] (PMID 10869451)
